Reaction: Glycerate 1,3-bisphosphate + Glucose 1-phosphate <-> Glycerate 3-phosphate + Glucose 1,6-bisphosphate (SABIO-RK)

Homo sapiens: glucose-1,6-bisphosphate synthase (EC 2.7.1.106), PGM2L1 (Q6PCE3). Source: Molecular identification of mammalian phosphopentomutase and glucose-1,6-bisphosphate synthase, two members of the alpha-D-phosphohexomutase family (PMID 17804405).
  - Glucose 1-phosphate + Glycerate 1,3-bisphosphate => Glucose 1,6-bisphosphate + Glycerate 3-phosphate; recombinant; pH 7.4, 30 °C; kcat/Km(Glucose 1-phosphate) 5.5e+06 ± 4e+05 M^-1 s^-1, Km(Glucose 1-phosphate) 3.2e-07 ± 2.3e-07 M, concentration(unknown compound) 0.0008 to 0.0028 mg/ml, Vmax 2.417e-05 ± 5e-07 mol s^-1 g^-1
  - Glucose 1-phosphate + Glycerate 1,3-bisphosphate => Glycerate 3-phosphate + Glucose 1,6-bisphosphate
Homo sapiens: glucose-1,6-bisphosphate synthase (EC 2.7.1.106), PGM2 (Q96G03). Source: Molecular identification of mammalian phosphopentomutase and glucose-1,6-bisphosphate synthase, two members of the alpha-D-phosphohexomutase family (PMID 17804405).
  - Glucose 1-phosphate + Glycerate 1,3-bisphosphate => Glycerate 3-phosphate + Glucose 1,6-bisphosphate
  - Glucose 1-phosphate + Glycerate 1,3-bisphosphate => Glucose 1,6-bisphosphate + Glycerate 3-phosphate
  values for wildtype N-terminal His-tagged, pH 7.4, 30.0 °C: Km(Glucose 1-phosphate) 3.2e-07 M, kcat/Km(Glucose 1-phosphate) 5.5e+06 M^-1 s^-1
Homo sapiens: glucose-1,6-bisphosphate synthase (EC 2.7.1.106), PGM2 (Q96G03). Source: Isoenzymes of phosphoglucomutase from human red blood cells: isolation and kinetic properties (PMID 2533352).
  - Glycerate 1,3-bisphosphate + Glucose 1-phosphate => Glycerate 3-phosphate + Glucose 1,6-bisphosphate; tissue erythrocyte; cofactor Mg2+; rate law Ping Pong; pH 7.5, 37 °C; Km(Glucose 1-phosphate) 0.00015 M, Km(Mg2+) 0.00016 M, Km(Glycerate 1,3-bisphosphate) 1.25e-06 M, concentration(Glycerate 1,3-bisphosphate) 4e-06 M, concentration(Mg2+) 0.002 M, concentration(Glucose 1-phosphate) 0.002 M
  - Glycerate 1,3-bisphosphate + Glucose 1-phosphate => Glycerate 3-phosphate + Glucose 1,6-bisphosphate; tissue erythrocyte; cofactor Mg2+; rate law Ping Pong; pH 7.5, 37 °C; Km(Glucose 1-phosphate) 0.00017 M, concentration(Mg2+) 0.002 M, concentration(Glucose 1-phosphate) 0.002 M, concentration(Glycerate 1,3-bisphosphate) 4e-06 M, Km(Glycerate 1,3-bisphosphate) 1.66e-06 M, Km(Mg2+) 0.00015 M